MNXR183890: reaction in the MetaNetX namespace

Reaction: 26-hydroxycholesterol (MNXM1363871) + 2 H(+) (MNXM1) + 2 Reduced-ferredoxins (MNXM681091) + O2 (MNXM735438) = (25R)-3beta-hydroxy-5-cholesten-26-al (MNXM146673) + 2 Oxidized-ferredoxins (MNXM588581) + 2 H2O (WATER)
Mass and charge balanced.
Compounds:
- 26-hydroxycholesterol (MNXM1363871; chebi:17703), C27H46O2, charge 0, SMILES CC(CO)CCC[C@@H](C)[C@H]1CC[C@H]2[C@@H]3CC=C4C[C@@H](O)CC[C@]4(C)[C@H]3CC[C@]12C
- H(+) (MNXM1; mnx:PROTON), H, charge 1, SMILES [H+]
- Reduced-ferredoxins (MNXM681091; seedM:cpd28082), Fe2S2*8, charge 5, SMILES [*][*][Fe+2]1([*][*])S[Fe+3]([*][*])([*][*])S1
- O2 (MNXM735438; chebi:15379), O2, charge 0, SMILES O=O
- (25R)-3beta-hydroxy-5-cholesten-26-al (MNXM146673; chebi:86096), C27H44O2, charge 0, SMILES C[C@H](CCC[C@@H](C)C=O)[C@H]1CC[C@H]2[C@@H]3CC=C4C[C@@H](O)CC[C@]4(C)[C@H]3CC[C@]12C
- Oxidized-ferredoxins (MNXM588581; seedM:cpd27757), Fe2S2*8, charge 6, SMILES [*][*][Fe+3]1([*][*])S[Fe+3]([*][*])([*][*])S1
- H2O (WATER; mnx:WATER), H2O, charge 0, SMILES [H]O[H]

The same reaction in each source database:
- ModelSEED rxn41165: O2 + 2 H+ + 26-Hydroxycholesterol + 2 Reduced-ferredoxins = 2 H2O + 2 Oxidized-ferredoxins + (25R)-26-oxocholesterol
